ARF3 (ADP-ribosylation factor 3)
Signalling relations curated in SPIKE. Organism: Homo sapiens.

- Member of: ARF (family)
- Interacts with: ATN1 (IP) [PMID 16713569]; ARFIP1 (IP) [PMID 16713569]; ARFIP2 (IP) [PMID 16713569]; PICK1 (IP) [PMID 16713569]; KIF23 (IP) [PMID 16713569]; GGA2 (IP) [PMID 16713569]